Piperonyl Butoxide
Danio rerio, Comparative Toxicogenomics Database, MeSH D010882

Interactions in context:
- Ethanol promotes the reaction [SHHA protein affects the susceptibility to Piperonyl Butoxide] (PMID 32767777)
- Piperonyl Butoxide promotes the reaction [SHHA protein affects the susceptibility to Ethanol] (PMID 32767777)
- SHHA protein affects the susceptibility to Piperonyl Butoxide (PMID 32767777)

Effects on cell and tissue processes:
- Ethanol promotes the reaction [SHHA protein affects the reaction [Piperonyl Butoxide affects embryo development]], in Embryo, Nonmammalian, Head (PMID 32767777)
- Ethanol promotes the reaction [[SHHA protein affects the susceptibility to Piperonyl Butoxide] which affects embryo development], in Embryo, Nonmammalian, Head (PMID 32767777)
- Piperonyl Butoxide affects embryo development, in Embryo, Nonmammalian, Head (PMID 32767777)
- Piperonyl Butoxide affects embryo development, in Embryo, Nonmammalian, Face (PMID 32767777)
- Piperonyl Butoxide promotes the reaction [SHHA protein affects the reaction [Ethanol affects embryo development]], in Embryo, Nonmammalian, Head (PMID 32767777)
- Piperonyl Butoxide promotes the reaction [[SHHA protein affects the susceptibility to Ethanol] which affects embryo development], in Embryo, Nonmammalian, Head (PMID 32767777)
- SHHA protein affects the reaction [Piperonyl Butoxide affects embryo development], in Embryo, Nonmammalian, Head (PMID 32767777)
- [SHHA protein affects the susceptibility to Piperonyl Butoxide] which affects embryo development, in Embryo, Nonmammalian, Head (PMID 32767777)
